Caption: A network of oncogenes and tumor suppressors regulates the mTORC1-signaling pathway. Growth factors bind and stimulate receptor tyrosine kinases (RTKs), which can activate both the PI3K-Akt and Ras-ERK signaling pathways. These upstream signals inhibit the TSC1-TSC2 complex allowing Rheb to activate mTORC1. Activated mTORC1 phosphorylates two direct substrates, the ribosomal S6 kinases (S6K1 and S6K2), and translation repressors 4E-BP1 and 4E-BP2. Cellular energy depletion results in the activation of AMP-activated protein kinase (AMPK) by the tumor suppressor protein LKB1 serine/threonine kinase. AMPK phosphorylates and enhances the GAP function of TSC2 towards Rheb. In addition, AMPK directly phosphorylates the mTORC1 component raptor. Both events result in the inhibition of mTORC1 in response to energy stress. Within this signaling network lie many oncogenes (depicted in red) and tumor suppressors (depicted in blue).
Paper: Appetite for destruction: the inhibition of glycolysis as a therapy for tuberous sclerosis complex-related tumors. Alfredo Csibi, et al. BMC Biol. 2011;9:69-69. PMC3198763, F1
Pathway figure: Oncogenes and tumor suppressors regulates the mTORC1-signaling pathway
